Pathway figure: Identification and Characterization of Novel circRNAs Involved in Muscle Growth of Blunt Snout Bream (Megalobrama amblycephala)
Paper: Identification and Characterization of Novel circRNAs Involved in Muscle Growth of Blunt Snout Bream (Megalobrama amblycephala). Lifang Liu, et al. Int J Mol Sci. 2021 Sep;22(18):10056. PMC8467684, F6
Text mining of the figure suggests these Homo sapiens genes: AIRE, EGFR, PIK3R1, PTEN, APIP, MTOR, RHEB, TSC2, TSC1, CASP9, CASP3, BAD

Caption: The circRNA–miRNA–mRNA interaction networks and the schematic diagram of key signaling pathways. (A) The networks of circRNA–miRNA–mRNA. Red circle nodes represent miRNAs, yellow triangle nodes represent circRNAs; and blue squares represent mRNAs. (B) The schematic diagram of PI3K/AKT signaling pathway. (C) The schematic diagram of Apaf-1/caspase-9 apoptosis pathway. The red arrow represents the up-regulated (FG vs. SG); the dotted line represents the intermediate process; the black arrow represents the advance; and the blue line indicates inhibition.
